MNXR187311: reaction in the MetaNetX namespace

Reaction: nitrite (MNXM107) + e(-) (MNXM861) = nitric oxide (MNXM1107902) + H2O (WATER)
Not balanced or not checked.
Compounds:
- nitrite (MNXM107; chebi:16301), NO2, charge -1, SMILES O=N[O-]
- e(-) (MNXM861; chebi:10545)
- nitric oxide (MNXM1107902; chebi:16480), NO, charge 0, SMILES [N]=O
- H2O (WATER; mnx:WATER), H2O, charge 0, SMILES [H]O[H]

The same reaction in each source database:
- ModelSEED rxn47181: H+ + Nitrite + e- = H2O + NO
